Pathway: phospholipid metabolism
Organism: Burkholderia mallei (strain SAVP1)

Class: Lipid metabolism

Member: Phosphate acyltransferase, gene plsX (BMASAVP1_A2480), UniProt A1V6D1, EC 2.3.1.274
  a fatty acyl-[ACP] + phosphate = an acyl phosphate + holo-[ACP] [RHEA:42292]
  Location: Cytoplasm
  Evidence for the pathway: by sequence model
